# glutamate dehydrogenase (NADP+)
KEGG ortholog K00262
Symbol: gdhA
EC: 1.4.1.4

Reactions catalysed:
  L-Glutamate + NADP+ + H2O <=> 2-Oxoglutarate + Ammonia + NADPH + H+ (R00248)
  L-Glutamate + NADP+ <=> 2-Iminoglutarate + NADPH + H+ (R13716)

Pathways:
  Arginine biosynthesis (map00220)
  Alanine, aspartate and glutamate metabolism (map00250)
  Nitrogen metabolism (map00910)
  Metabolic pathways (map01100)
  Microbial metabolism in diverse environments (map01120)

Functional classification:
  Enzymes > 1. Oxidoreductases > 1.4  Acting on the CH-NH2 group of donors > 1.4.1  With NAD+ or NADP+ as acceptor > 1.4.1.4  glutamate dehydrogenase (NADP+)

Genes in model organisms:
  Saccharomyces cerevisiae (budding yeast): GDH3, GDH1
  Arabidopsis thaliana (thale cress): AT1G51720
  Escherichia coli K-12 MG1655: gdhA
  Schizosaccharomyces pombe (fission yeast): gdh1
  Oryza sativa japonica (Japanese rice): 4324672
  Pseudomonas aeruginosa PAO1: gdhA
  Synechocystis sp. PCC 6803: gdhA

Cross-references:
  COG: COG0334
  GO: 0004354

References:
  Riba L et al. Identification of a functional promoter for the Escherichia coli gdhA gene and its regulation. Gene 71:233-46 (1988) PMID:2465204
